Scheme of the sphingolipid metabolic pathway and sites of action of the distinct sphingolipid synthesis inhibitors
Polarized Membrane Traffic and Cell Polarity Development Is Dependent on Dihydroceramide Synthase-Regulated Sphinganine Turnover. Sven C.D. van IJzendoorn, et al. Mol Biol Cell. 2004 Sep;15(9):4115-4124. PMC515345, Figure 1

Scheme of the sphingolipid metabolic pathway and sites of action of the distinct sphingolipid synthesis inhibitors. FB1, LCS, and DMS inhibit the activity of dihydroceramide synthase, serine palmitoyl transferase, and sphingosine/sphinganine kinase, respectively.

Candidate Homo sapiens genes, from OCR of the figure and alias matching: AGXT, TFPT
